# ZNF485
Organism: Homo sapiens
Identifier: Q8NCK3
Protein name: Zinc finger protein 485

Regulation collected from pathway and interaction resources:
1. Signalling regulators without a cited paper, each activates ZNF485: PRP4K [Wang]

Intercellular roles and location: intracellular